Type: synthetic organic

Targets:
dihydroorotate dehydrogenase (quinone) [Dhodh] (inhibitor, inhibition; pIC50 5.4; mouse; PMID 20413687)
dihydroorotate dehydrogenase (quinone) [DHODH] (inhibitor, inhibition; pIC50 7.3; human; PMID 20413687)
dihydroorotate dehydrogenase (quinone) [Dhodh] (inhibitor, inhibition; pIC50 6.3; rat; PMID 20413687)
Nuclear receptor related 1 [NR4A2] (agonist, activation; pEC50 6.4; human)

Ligand: vidofludimus